Biosynthesis of demethoxyviridin in Nodulisporium sp.

Organism: Nodulisporium sp. (NCBI taxon 1897413)
Biosynthetic class: terpene
Locus: MG886384.1, positions 1-66332
Annotation: completeness unknown, quality questionable.

Compounds
demethoxyviridin: C19H14O5, 322.0841 Da; SMILES C[C@]12[C@@H](CC(=O)C3=COC(=C31)C(=O)C4=C2C=CC5=C4CCC5=O)O

Genes, in cluster order
g3260 (AVY05502.1; 692 aa, - strand): FAD-binding domain-containing protein. predicted role: biosynthetic, additional
g3261 (AVY05503.1; 413 aa, + strand): cytochrome P450 monooxygenase-like protein. predicted role: biosynthetic, additional; domains p450
g3262 (AVY05504.1; 297 aa, + strand): alcohol dehydrogenase. predicted role: biosynthetic, additional
g3263 (AVY05505.1; 300 aa, + strand): digeranylgeranylglyceryl phosphate synthase protein
g3264 (AVY05506.1; 103 aa, - strand): hypothetical protein
g3265 (AVY05507.1; 128 aa, - strand): ABC transporter ATP-binding protein
vidA (AVY05508.1; 580 aa, - strand): cytochrome P450 monooxygenase. predicted role: biosynthetic, additional; domains p450
vidB (AVY05509.1; 486 aa, + strand): MFS membrane transportor. predicted role: transport
vidC (AVY05510.1; 156 aa, - strand): Bet v1-like protein. domain order Polyketide_cyc2
vidD (AVY05511.1; 601 aa, + strand): cytochrome P450 monooxygenase. predicted role: biosynthetic, additional; domains p450
vidE (AVY05512.1; 556 aa, - strand): cytochrome P450 monooxygenase. predicted role: biosynthetic, additional; domains p450
vidF (AVY05513.1; 541 aa, - strand): Baeyer-Villiger monooxygenase. predicted role: biosynthetic, additional; domains Pyr_redox_2
vidG (AVY05514.1; 490 aa, + strand): cytochrome P450 monooxygenase. predicted role: biosynthetic, additional; domains p450
vidH (AVY05515.1; 283 aa, - strand): dehydrogenase. predicted role: biosynthetic, additional; domain order PKS_KR
vidI (AVY05516.1; 154 aa, + strand): Bet v1-like protein. domain order Polyketide_cyc2
vidJ (AVY05517.1; 505 aa, - strand): 6-hydroxy-D-nicotine oxidase. predicted role: biosynthetic, additional
vidK (AVY05518.1; 578 aa, - strand): cytochrome P450 monooxygenase. predicted role: biosynthetic, additional; domains p450
vidL (AVY05519.1; 598 aa, - strand): major facilitator superfamily transporter. predicted role: transport
vidM (AVY05520.1; 350 aa, - strand): C-3 sterol dehydrogenase/C-4 decarboxylase. predicted role: biosynthetic, additional; domains RmlD_sub_bind
vidN (AVY05521.1; 254 aa, + strand): hypothetical protein
vidO (AVY05522.1; 253 aa, + strand): short-chain dehydrogenase/reductase. predicted role: biosynthetic, additional; domain order PKS_KR
vidP (AVY05523.1; 321 aa, + strand): arylesterase/monoxygenase. predicted role: biosynthetic, additional
vidQ (AVY05524.1; 310 aa, - strand): glyoxalase I
vidR (AVY05525.1; 547 aa, + strand): cytochrome P450 monooxygenase. predicted role: biosynthetic, additional; domains p450
vidS (AVY05526.1; 263 aa, + strand): hypothetical protein
g3285 (AVY05527.1; 677 aa, - strand): heterokaryon incompatibility protein

References: PMID 29743477